a ganglioside Ac-O-9-GD3(d18:1(4E)) + UDP-N-acetyl-alpha-D-galactosamine = a ganglioside Ac-O-9-GD2(d18:1(4E)) + UDP + H(+)
Rhea reaction RHEA:79575

Left side:
- a ganglioside Ac-O-9-GD3(d18:1(4E)) [α-N-acetyl-9-O-acetylneuraminosyl-(2→8)-α-N-acetylneuraminosyl-(2→3)-β-D-galactosyl-(1→4)-β-D-glucosyl-(1↔1)-ceramide(d18:1(4E))(2−)]: CHEBI:230460; formula C55H90N3O30R, charge -2; SMILES *C(=O)N[C@@H](CO[C@@H]1O[C@H](CO)[C@@H](O[C@@H]2O[C@H](CO)[C@H](O)[C@H](O[C@]3(C(=O)[O-])C[C@H](O)[C@@H](NC(C)=O)[C@H]([C@H](O)[C@@H](CO)O[C@]4(C(=O)[O-])C[C@H](O)[C@@H](NC(C)=O)[C@H]([C@H](O)[C@H](O)COC(C)=O)O4)O3)[C@H]2O)[C@H](O)[C@H]1O)[C@H](O)/C=C/CCCCCCCCCCCCC
- UDP-N-acetyl-alpha-D-galactosamine [UDP-N-acetyl-α-D-galactosamine(2−)]: CHEBI:67138; formula C17H25N3O17P2, charge -2; SMILES CC(=O)N[C@H]1[C@@H](OP(=O)([O-])OP(=O)([O-])OC[C@H]2O[C@@H](n3ccc(=O)[nH]c3=O)[C@H](O)[C@@H]2O)O[C@H](CO)[C@H](O)[C@@H]1O
Right side:
- a ganglioside Ac-O-9-GD2(d18:1(4E)) [N-acetyl-β-D-galactosaminyl-(1→4)-(α-N-acetyl-9-O-acetylneuraminosyl-(2→8)-α-N-acetylneuraminosyl-(2→3))-β-D-galactosyl-(1→4)-β-D-glucosyl-(1↔1)-ceramide(d18:1(4E))(2−)]: CHEBI:230468; formula C63H103N4O35R, charge -2; SMILES *C(=O)N[C@@H](CO[C@@H]1O[C@H](CO)[C@@H](O[C@@H]2O[C@H](CO)[C@H](O[C@@H]3O[C@H](CO)[C@H](O)[C@H](O)[C@H]3NC(C)=O)[C@H](O[C@]3(C(=O)[O-])C[C@H](O)[C@@H](NC(C)=O)[C@H]([C@H](O)[C@@H](CO)O[C@]4(C(=O)[O-])C[C@H](O)[C@@H](NC(C)=O)[C@H]([C@H](O)[C@H](O)COC(C)=O)O4)O3)[C@H]2O)[C@H](O)[C@H]1O)[C@H](O)/C=C/CCCCCCCCCCCCC
- UDP [UDP(3−)]: CHEBI:58223; formula C9H11N2O12P2, charge -3; SMILES O=c1ccn([C@@H]2O[C@H](COP(=O)([O-])OP(=O)([O-])[O-])[C@@H](O)[C@H]2O)c(=O)[nH]1
- H(+) [hydron]: CHEBI:15378; formula H, charge 1; SMILES [H+]
Reaction SMILES (left to right): *C(=O)N[C@@H](CO[C@@H]1O[C@H](CO)[C@@H](O[C@@H]2O[C@H](CO)[C@H](O)[C@H](O[C@]3(C(=O)[O-])C[C@H](O)[C@@H](NC(C)=O)[C@]([H])([C@H](O)[C@@H](CO)O[C@]4(C(=O)[O-])C[C@H](O)[C@@H](NC(C)=O)[C@]([H])([C@H](O)[C@H](O)COC(C)=O)O4)O3)[C@H]2O)[C@H](O)[C@H]1O)[C@H](O)/C=C/CCCCCCCCCCCCC.CC(=O)N[C@H]1[C@@H](OP(=O)([O-])OP(=O)([O-])OC[C@H]2O[C@@H](N3C=CC(=O)NC3=O)[C@H](O)[C@@H]2O)O[C@H](CO)[C@H](O)[C@@H]1O>>*C(=O)N[C@@H](CO[C@@H]1O[C@H](CO)[C@@H](O[C@@H]2O[C@H](CO)[C@H](O[C@@H]3O[C@H](CO)[C@H](O)[C@H](O)[C@H]3NC(C)=O)[C@H](O[C@]3(C(=O)[O-])C[C@H](O)[C@@H](NC(C)=O)[C@]([H])([C@H](O)[C@@H](CO)O[C@]4(C(=O)[O-])C[C@H](O)[C@@H](NC(C)=O)[C@]([H])([C@H](O)[C@H](O)COC(C)=O)O4)O3)[C@H]2O)[C@H](O)[C@H]1O)[C@H](O)/C=C/CCCCCCCCCCCCC.O=C1C=CN([C@@H]2O[C@H](COP(=O)([O-])OP(=O)([O-])[O-])[C@@H](O)[C@H]2O)C(=O)N1.[H+]
Status: preliminary, chemically balanced.
Comment: Specific form of RHEA:795791 reaction, where the sphingoid base is represented by sphingosine (d18:1(4E)) which is the most prevalent sphingoid base in human
Specific form of: a ganglioside Ac-O-9-GD3 + UDP-N-acetyl-alpha-D-galactosamine = a ganglioside Ac-O-9-GD2 + UDP + H(+) (RHEA:79579)

Literature: PMID:37238697
